SOCS4 (Homo sapiens): relations recorded in Comparative Toxicogenomics Database
Pathway Commons computed the links between genes from records about chemicals. Many just mean that two genes share a chemical or a treatment in the cited papers.

SOCS4 is affected by CGP 52608 [PMID 28238834]; Glyphosate [PMID 31295307]; Resveratrol [PMID 23557933]; acrolein [PMID 32699268]; aflatoxin B1 [PMID 27153756]; alpha-pinene [PMID 32699268]; avobenzone [PMID 31016361]; cyclosporin A [PMID 25562108]; cylindrospermopsin [PMID 24921660]; ethyl methanesulfonate [PMID 23649840]; formaldehyde [PMID 23649840]; hydroquinone O-beta-D-glucopyranoside [PMID 17103032]; leflunomide [PMID 28988120]; methyl methanesulfonate [PMID 23649840, 26011545]; methylmercury chloride [PMID 28001369]; ozone [PMID 32699268]; paracetamol [PMID 22230336]; quercetin [PMID 21632981]; trichostatin A [PMID 24935251]; urethane [PMID 28818685]; volatile organic compound [PMID 32699268]; xylitol [PMID 32275922].
SOCS4 is in a complex with RORA.